Text mining of the figure suggests these Homo sapiens genes: RAC1, RHOA, CDC42, PI3

Caption: A model depicting the relationship between the p19Arf-p53 tumor suppressor pathway and the Rho GTPase signaling module in the regulation of cell proliferation and transformation. In addition to malfunction in checkpoint and apoptosis control, deficiency of p19Arfand/or p53 may alter transcriptional balance and promote cell growth by upregulating PI 3-kinase and Rho GTPase activities. Mitogenic signals that cause activation of RhoA, Rac1, or Cdc42 could further modulate cell cycle and apoptotic machineries and cooperate with p53 deficiency to promote cell hyperproliferation and transformation.
Paper: Involvement of Rho Family GTPases in p19Arf- and p53-Mediated Proliferation of Primary Mouse Embryonic Fibroblasts. Fukun Guo, et al. Mol Cell Biol. 2004 Feb;24(3):1426-1438. PMC321455, F9
Pathway figure: A model depicting the relationship between the p19Arf-p53 tumor suppressor pathway and the Rho GTPase signaling module in the regulation of cell proliferation and transformation
